CDK5R1 (cyclin-dependent kinase 5, regulatory subunit 1 (p35))
Signalling relations curated in SPIKE. Organism: Homo sapiens.

Upstream: u-calpain activates (+) the regulation of CDK5 by CDK5R1 by proteolytic processing, acting on CDK5R1 [Tian 2009, PMID 19151707]
Downstream: CDK5R1 activates (+) CDK5 by physical interaction [Nath 2000, PMID 10903889]
Interacts with: NCOA1 [PMID 17474147]; SLK [PMID 17474147]; PRKRA (Y2H) [PMID 18624398]; PLCG1 [PMID 17474147]; BRIP1 (Y2H) [PMID 18624398]; PIK3R1 [PMID 17474147]; IKBKE (IP) [PMID 17353931]; CHN1 [PMID 15013773]; CHFR (Y2H) [PMID 18504434]; HLA-B (IP) [PMID 17353931]; EPB41 (IP) [PMID 17353931]; EEF1A1 (Y2H) [PMID 16169070]; CDK5 (IP) [PMID 16189514]; TSC22D4 (IP) [PMID 16189514, 16713569]; CASP8 [PMID 11260720]; AHSA1 [PMID 17474147]; NCK1 [PMID 17474147]; TSC1 (Y2H) [PMID 17355907]; CDK5R1 [PMID 20360068]; CDK5R1 [PMID 20360068]; SET (IP) [PMID 16189514]; ACTN1 (IP) [PMID 16713569]; UBXN2B (IP) [PMID 17353931]; COPS6 (Y2H) [PMID 16169070]; AMPH (IP) [PMID 16189514]
Interacts with: GRB2 [PMID 17474147]; XRCC6 (Y2H) [PMID 16169070]